DNA Replication Pre-Initiation

Organism: Homo sapiens
Source: Reactome R-HSA-69002

Parent pathway: DNA Replication
Contains the pathways:
- Assembly of the pre-replicative complex (followed by: Activation of the pre-replicative complex)
- Activation of the pre-replicative complex

Although, DNA replication occurs in the S phase of the cell cycle, the formation of the DNA replication pre-initiation complex begins during G1 phase.

Genes (sub-pathways included) (118): ADRM1, ANAPC1, ANAPC10, ANAPC11, ANAPC15, ANAPC16, ANAPC2, ANAPC4, ANAPC5, ANAPC7, CDC16, CDC23, CDC26, CDC27, CDC45, CDC6, CDC7, CDK2, CDT1, DBF4, FZR1, GMNN, H2AB1, H2AC14, H2AC18, H2AC20, H2AC4, H2AC6, H2AC7, H2AJ, H2AX, H2AZ2, H2BC1, H2BC11, H2BC12, H2BC12L, H2BC13, H2BC14, H2BC15, H2BC17, H2BC21, H2BC26, H2BC3, H2BC4, H2BC5, H2BC9, H3-3A, H3C1, H3C15, H4C1, KPNA1, KPNA6, KPNB1, MCM10, MCM2, MCM3, MCM4, MCM5, MCM6, MCM7, MCM8, ORC1, ORC2, ORC3, ORC4, ORC5, ORC6, POLA1, POLA2, POLE, POLE2, POLE3, POLE4, PRIM1, PRIM2, PSMA1, PSMA2, PSMA3, PSMA4, PSMA5, PSMA6, PSMA7, PSMB1, PSMB2, PSMB3, PSMB4, PSMB5, PSMB6, PSMB7, PSMC1, PSMC2, PSMC3, PSMC4, PSMC5, PSMC6, PSMD1, PSMD11, PSMD12, PSMD13, PSMD14, PSMD2, PSMD3, PSMD6, PSMD7, PSMD8, RPA1, RPA2, RPA3, RPA4, RPS27A, SEM1, UBA52, UBB, UBC, UBE2C, UBE2D1, UBE2E1, UBE2S